MNXR148573: gamma-glutamyltransferase

Reaction: 5-L-glutamyl amino acid (MNXM2091) + C-terminal proteinogenic amino-acid residue (MNXM729060) = an alpha amino acid (MNXM735841) + a 5-L-glutamyl-[peptide] (MNXM741392)
Not balanced or not checked.
EC numbers: 2.3.2.2 (gamma-glutamyltransferase)

The same reaction in each source database:
- MetaCyc GAMMA-GLUTAMYLTRANSFERASE-RXN: a 5-L-glutamyl-[peptide] + an amino acid => an alpha-(5-L-glutamyl)-amino acid + a peptide + 2 H+
